Caption: Proposed biosynthetic pathway for asperniduglene A1 (4).
Paper: Discovery and elucidation of the biosynthesis of aspernidgulenes, novel polyenes from Aspergillus nidulans, using serial promoter replacement. Tzu-Shyang Lin, et al. Chembiochem. ;20(3):329-334. PMC6510388, S2
Pathway figure: Proposed biosynthetic pathway for asperniduglene A1 (4)
